MNXR203171: reaction in the MetaNetX namespace

Reaction: reduced [NADPH--hemoprotein reductase] + (1S,3bR,4R,5aR,9aR,9bR,11aS)-1-[(4R)-5-[(2S)-3,3-dimethyloxiran-2-yl]-1,4-dihydroxybutan-2-yl]-3b,6,6,9a,11a-pentamethyl-7-oxo-1H,2H,3bH,4H,5H,5aH,6H,7H,9aH,9bH,10H,11H,11aH-cyclopenta[a]phenanthren-4-yl acetate + O2 = oxidized [NADPH--hemoprotein reductase] + 2-methylpropanoate + (1S,3bR,4R,5aR,9aR,9bR,11aS)-1-(1-hydroxy-4-oxobutan-2-yl)-3b,6,6,9a,11a-pentamethyl-7-oxo-1H,2H,3bH,4H,5H,5aH,6H,7H,9aH,9bH,10H,11H,11aH-cyclopenta[a]phenanthren-4-yl acetate + H2O
Not balanced or not checked.
Compounds:
- reduced [NADPH--hemoprotein reductase] (MNXM1090405; rheaG:11964)
- (1S,3bR,4R,5aR,9aR,9bR,11aS)-1-[(4R)-5-[(2S)-3,3-dimethyloxiran-2-yl]-1,4-dihydroxybutan-2-yl]-3b,6,6,9a,11a-pentamethyl-7-oxo-1H,2H,3bH,4H,5H,5aH,6H,7H,9aH,9bH,10H,11H,11aH-cyclopenta[a]phenanthren-4-yl acetate (MNXM1411699; chebi:231471), C32H48O6, charge 0, SMILES CC(=O)O[C@@H]1C[C@H]2C(C)(C)C(=O)C=C[C@]2(C)[C@H]2CC[C@]3(C)C(=CC[C@H]3C(CO)C[C@@H](O)[C@@H]3OC3(C)C)[C@@]21C
- O2 (MNXM735438; chebi:15379), O2, charge 0, SMILES O=O
- oxidized [NADPH--hemoprotein reductase] (MNXM1090406; rheaG:11965)
- 2-methylpropanoate (MNXM1137660; chebi:48944), C4H7O2, charge -1, SMILES CC(C)C(=O)[O-]
- (1S,3bR,4R,5aR,9aR,9bR,11aS)-1-(1-hydroxy-4-oxobutan-2-yl)-3b,6,6,9a,11a-pentamethyl-7-oxo-1H,2H,3bH,4H,5H,5aH,6H,7H,9aH,9bH,10H,11H,11aH-cyclopenta[a]phenanthren-4-yl acetate (MNXM1411701; chebi:231473), C28H40O5, charge 0, SMILES CC(=O)O[C@@H]1C[C@H]2C(C)(C)C(=O)C=C[C@]2(C)[C@H]2CC[C@]3(C)C(=CC[C@H]3C(CO)CC=O)[C@@]21C
- H2O (WATER; mnx:WATER), H2O, charge 0, SMILES [H]O[H]

The same reaction in each source database:
- Rhea 80351: (1S,3bR,4R,5aR,9aR,9bR,11aS)-1-[(4R)-5-[(2S)-3,3-dimethyloxiran-2-yl]-1,4-dihydroxybutan-2-yl]-3b,6,6,9a,11a-pentamethyl-7-oxo-1H,2H,3bH,4H,5H,5aH,6H,7H,9aH,9bH,10H,11H,11aH-cyclopenta[a]phenanthren-4-yl acetate + reduced [NADPH--hemoprotein reductase] + O2 = (1S,3bR,4R,5aR,9aR,9bR,11aS)-1-(1-hydroxy-4-oxobutan-2-yl)-3b,6,6,9a,11a-pentamethyl-7-oxo-1H,2H,3bH,4H,5H,5aH,6H,7H,9aH,9bH,10H,11H,11aH-cyclopenta[a]phenanthren-4-yl acetate + 2-methylpropanoate + oxidized [NADPH--hemoprotein reductase] + H2O + 2 H(+)
